Category: Ovarian tissues
Organism: Homo sapiens
Source: UniProt tissue, tissue

Members (3):
1. CPNE3, SLC29A2, TMUB1